Organism: Homo sapiens

Steps in order:

Step 1: Binding
Equation: APC + GSK-3 + Axin + beta-catenin → Axin:APC:beta-catenin:GSK-3 {form 1}
Takes place in: cytosol
Where:
  APC: family of Homo sapiens APC; Caenorhabditis elegans apr-1; Drosophila melanogaster Apc; Xenopus laevis apc.L
  GSK-3: any of GSK3B
  Axin: family of Homo sapiens AXIN1, AXIN2; Drosophila melanogaster Axn; Xenopus laevis axin1.L
  beta-catenin: family of Homo sapiens CTNNB1; Caenorhabditis elegans wrm-1; Drosophila melanogaster arm; Xenopus laevis ctnnb1.L
  Axin:APC:beta-catenin:GSK-3 {form 1} = complex of GSK-3, beta-catenin, APC, Axin
References, PMID: 10073940, 9554852, 15473860, 9556553, 9601641
Followed by: step 2

Step 2: Phosphorylation
Equation: beta-catenin → beta-catenin_p {phosphorylated}
Takes place in: cytosol
Enzyme or catalyst: GSK-3
Where:
  beta-catenin_p: family of Homo sapiens CTNNB1; Caenorhabditis elegans wrm-1; Drosophila melanogaster arm; Xenopus laevis ctnnb1.L
References, PMID: 8666229, 15473860
Followed by: step 3

Step 3: Ubiquitination reaction
Equation: beta-catenin_p {phosphorylated} → beta-catenin_p_Ub {ubiquitinated, phosphorylated}
Takes place in: cytosol
Enzyme or catalyst: SCF ubiquitin ligase complex {form 2}
Where:
  beta-catenin_p_Ub: family of Homo sapiens CTNNB1; Caenorhabditis elegans wrm-1; Drosophila melanogaster arm; Xenopus laevis ctnnb1.L
  SCF ubiquitin ligase complex {form 2} = complex of Rbx1, Cul1, beta-TrCP, Skp1
  Rbx1: family of Drosophila melanogaster Roc1a
  Cul1: family of Homo sapiens CUL1; Drosophila melanogaster Cul1
  beta-TrCP: family of Homo sapiens BTRC; Drosophila melanogaster slmb
  Skp1: family of Homo sapiens SKP1; Drosophila melanogaster SkpA
References, PMID: 10228155, 15473860, 10072378
Followed by: step 4

Step 4: Proteasome degradation
Equation: beta-catenin_p_Ub {ubiquitinated, phosphorylated} → (degraded)
Takes place in: cytosol
Enzyme or catalyst: 26S proteasome
References, PMID: 15473860

Genes (8): APC, AXIN1, AXIN2, BTRC, CTNNB1, CUL1, GSK3B, SKP1
Xenopus laevis genes: apc.L, axin1.L, ctnnb1.L
Caenorhabditis elegans genes: apr-1, wrm-1
Drosophila melanogaster genes: Apc, Axn, Cul1, Roc1a, SkpA, arm, slmb

These steps make up the pathway: Beta catenin degradation signaling (Canonical) ( Canonical Wnt signaling pathway Diagram )
INOH (Pathway Commons 12) P221; GO: SCF-dependent proteasomal ubiquitin-dependent protein catabolic process (GO:0031146)

References, PMID: 15473860